Organism: Thermoanaerobacter pseudethanolicus (strain ATCC 33223 / 39E) (Clostridium thermohydrosulfuricum)

Member: D-alanine--D-alanine ligase, gene ddl (Teth39_0187), UniProt B0KBI1, EC 6.3.2.4
  2 D-alanine + ATP = D-alanyl-D-alanine + ADP + phosphate + H(+) [RHEA:11224]
  Cofactors: Mg(2+), Mn(2+)
  Location: Cytoplasm
  Function: Cell wall formation.
  Evidence for the pathway: by sequence model
Member: Phospho-N-acetylmuramoyl-pentapeptide-transferase, gene mraY (Teth39_0810), UniProt B0K8K4, EC 2.7.8.13
  UDP-N-acetyl-alpha-D-muramoyl-L-alanyl-gamma-D-glutamyl-meso-2,6-diaminopimeloyl-D-alanyl-D-alanine + di-trans,octa-cis-undecaprenyl phosphate = di-trans,octa-cis-undecaprenyl diphospho-N-acetyl-alpha-D-muramoyl-L-alanyl-D-glutamyl-meso-2,6-diaminopimeloyl-D-alanyl-D-alanine + UMP [RHEA:28386]
  Cofactors: Mg(2+)
  Location: Cell membrane; Multi-pass membrane protein
  Evidence for the pathway: by sequence model
Member: UDP-N-acetylmuramoylalanine--D-glutamate ligase, gene murD (Teth39_0811), UniProt B0K8K5, EC 6.3.2.9
  UDP-N-acetyl-alpha-D-muramoyl-L-alanine + D-glutamate + ATP = UDP-N-acetyl-alpha-D-muramoyl-L-alanyl-D-glutamate + ADP + phosphate + H(+) [RHEA:16429]
  Location: Cytoplasm
  Function: Cell wall formation. Catalyzes the addition of glutamate to the nucleotide precursor UDP-N-acetylmuramoyl-L-alanine (UMA).
  Evidence for the pathway: by sequence model
Member: UDP-N-acetylglucosamine--N-acetylmuramyl-(pentapeptide) pyrophosphoryl-undecaprenol N-acetylglucosamine transferase, gene murG (Teth39_0813), UniProt B0K8K7, EC 2.4.1.227
  di-trans,octa-cis-undecaprenyl diphospho-N-acetyl-alpha-D-muramoyl-L-alanyl-D-glutamyl-meso-2,6-diaminopimeloyl-D-alanyl-D-alanine + UDP-N-acetyl-alpha-D-glucosamine = di-trans,octa-cis-undecaprenyl diphospho-[N-acetyl-alpha-D-glucosaminyl-(1->4)]-N-acetyl-alpha-D-muramoyl-L-alanyl-D-glutamyl-meso-2,6-diaminopimeloyl-D-alanyl-D-alanine + UDP + H(+) [RHEA:31227]
  Location: Cell membrane; Peripheral membrane protein; Cytoplasmic side
  Evidence for the pathway: by sequence model
Member: Glutamate racemase, gene murI (Teth39_1706), UniProt B0KBP8, EC 5.1.1.3
  L-glutamate = D-glutamate [RHEA:12813]
  Evidence for the pathway: by sequence model

Pathway: peptidoglycan biosynthesis (cell wall biogenesis) in Thermoanaerobacter pseudethanolicus (strain ATCC 33223 / 39E) (Clostridium thermohydrosulfuricum).
